Pathway: L-arginine biosynthesis
Organism: Bifidobacterium longum subsp. infantis (strain ATCC 15697 / DSM 20088 / JCM 1222 / NCTC 11817 / S12)

Class: Amino-acid biosynthesis

Regulator: Arginine repressor, gene argR (Blon_1876), UniProt B7GTP1
  Location: Cytoplasm
  Function: Regulates arginine biosynthesis genes.

Sub-pathway: N(2)-acetyl-L-ornithine from L-glutamate
Step 2 of 4: Acetylglutamate kinase, gene argB (Blon_1879), UniProt B7GTP4, EC 2.7.2.8
  N-acetyl-L-glutamate + ATP = N-acetyl-L-glutamyl 5-phosphate + ADP [RHEA:14629]
  Location: Cytoplasm
  Function: Catalyzes the ATP-dependent phosphorylation of N-acetyl-L-glutamate.
  Evidence for the pathway: by sequence model

Sub-pathway: carbamoyl phosphate from bicarbonate
Step 1 of 1: Carbamoyl phosphate synthase small chain, gene carA (Blon_0737), UniProt B7GPW1, EC 6.3.5.5
  hydrogencarbonate + L-glutamine + 2 ATP + H2O = carbamoyl phosphate + L-glutamate + 2 ADP + phosphate + 2 H(+) [RHEA:18633]
  L-glutamine + H2O = L-glutamate + NH4(+) [RHEA:15889]
  Function: Small subunit of the glutamine-dependent carbamoyl phosphate synthetase (CPSase). CPSase catalyzes the formation of carbamoyl phosphate from the ammonia moiety of glutamine, carbonate, and phosphate donated by ATP, constituting the first step of 2 biosynthetic pathways, one leading to arginine and/or urea and the other to pyrimidine nucleotides. The small subunit (glutamine amidotransferase) binds and cleaves glutamine to supply the large subunit with the substrate ammonia.
  Evidence for the pathway: by sequence model
Step 1 of 1: Carbamoyl phosphate synthase large chain, gene carB (Blon_0738), UniProt B7GPW2, EC 6.3.4.16, 6.3.5.5
  hydrogencarbonate + L-glutamine + 2 ATP + H2O = carbamoyl phosphate + L-glutamate + 2 ADP + phosphate + 2 H(+) [RHEA:18633]
  hydrogencarbonate + NH4(+) + 2 ATP = carbamoyl phosphate + 2 ADP + phosphate + 2 H(+) [RHEA:18029]
  Cofactors: Mg(2+), Mn(2+)
  Evidence for the pathway: by sequence model

Sub-pathway: L-arginine from L-ornithine and carbamoyl phosphate
Step 2 of 3: Argininosuccinate synthase, gene argG (Blon_1875), UniProt B7GTP0, EC 6.3.4.5
  L-citrulline + L-aspartate + ATP = 2-(N(omega)-L-arginino)succinate + AMP + diphosphate + H(+) [RHEA:10932]
  Location: Cytoplasm
  Evidence for the pathway: by sequence model
Step 3 of 3: Argininosuccinate lyase, gene argH (Blon_1874), UniProt B7GTN9, EC 4.3.2.1
  2-(N(omega)-L-arginino)succinate = fumarate + L-arginine [RHEA:24020]
  Location: Cytoplasm
  Evidence for the pathway: by sequence model
